Regulated operon: ywcE
Species: Bacillus subtilis 168
Database: DBTBS 4.1

Genes
Genes Synonyms Direction Genome position Function COG ID
ywcE ipa-41r + 3914009..3914272

 

Operon evidence: Genome analysis; upstream and downstream genes are on the opposite strand
Reference: Presecan E, et al. (1997)

Promoters

No Data

Terminator

Terminator sequence Absolute position Position from stop codon Free energy [kcal/mol] Downstream of
AAAAACCCTCTTCCACTGAAGAGGGTTTTTTGTATTATTC
     >>>>>>>>    <<<<<<<<
3914286..3914305
14..33
-13.9
ywcE
